Class: enzyme

Ligands:
1. BAY-091 (inhibitor, inhibition; pIC50 8.9; human; PMID 34699202)
2. BAY-297 (inhibitor, inhibition; pIC50 8.9; human; PMID 34699202)

Target: phosphatidylinositol-5-phosphate 4-kinase type 2 alpha
Family: Phosphatidylinositol phosphate kinases; Type II PIP kinases (1-phosphatidylinositol-5-phosphate 4-kinase family)
Genes: human PIP4K2A; mouse Pip4k2a; rat Pip4k2a